Reaction: NADH + H+ + Acrolein <-> NAD+ + 2-Propen-1-ol (SABIO-RK)

Candida tenuis: aldehyde reductase (EC 1.1.1.21). Source: Structural and functional properties of aldose xylose reductase from the D-xylose-metabolizing yeast Candida tenuis (PMID 11306077).
  NADH + H+ + Acrolein => 2-Propen-1-ol + NAD+; pH 7, 25 °C; kcat 2.4 s^-1, concentration(NADH) 0.00022 M, kcat/Km(Acrolein) 185 M^-1 s^-1, Km(Acrolein) 0.013 M